# S4a-S4a:*-C1b:O3c+O3c-O1d+O1d
KEGG reaction class RC00400 (atom-type changes at the reaction centre, the different atoms and the matched atoms)

Substrate-product pairs:
3-Sulfino-L-alanine / Sulfur dioxide

Reactions:
3-Sulfino-L-alanine <=> L-Alanine + Sulfur dioxide (R00863)

Pathways:
Cysteine and methionine metabolism (rn00270)
Metabolic pathways (rn01100)

Orthologs:
aspartate 4-decarboxylase [EC:4.1.1.12] (K09758)
